A KEGG ortholog group

## Pathways
- Homologous recombination (map03440)

## Functional classification
- KEGG Orthology (KO) > Brite Hierarchies > Protein families: genetic information processing > DNA replication proteins
- DNA replication proteins > Prokaryotic type > DNA Replication Initiation Factors > Initiation factors (bacterial)

This ortholog is primosomal protein DnaI.
KEGG ortholog K11144
Symbol: dnaI

## Genes in model organisms
- Bacillus subtilis subsp. subtilis 168: dnaI

## Cross-references
- COG: COG1484

## References
- Ioannou C et al. Helicase binding to DnaI exposes a cryptic DNA-binding site during helicase loading in Bacillus subtilis. Nucleic Acids Res 34:5247-58 (2006) doi:10.1093/nar/gkl690
